Lipopolysaccharide metabolism in Escherichia coli (strain K12 / DH10B)

Class: Bacterial outer membrane biogenesis

Member: Lipopolysaccharide core heptose(II)-phosphate phosphatase, gene ais (ECDH10B_2412), UniProt B1X8W5, EC 3.1.3.-
  Location: Periplasm
  Function: Catalyzes the dephosphorylation of heptose(II) of the outer membrane lipopolysaccharide core.
  Evidence for the pathway: by sequence model
